Curated chemical-gene interactions, Comparative Toxicogenomics Database
Organism: organism not stated

The compound results in decreased activity of protein:
- GART (PMID 8958188)

Interactions in context:
- Folic Acid inhibits the reaction [FOLR1 protein binds to and results in increased import of the compound] (PMID 16740727)
- FOLR1 protein binds to and results in increased import of the compound (PMID 16740727)

Compound: lometrexol (MeSH C045894)
